# Cdk5 (cyclin dependent kinase 5)

Organism: Mus musculus
Source: PhosphoSitePlus kinase-substrate dataset
Notation: residue and position, then seven residues on each side, with modifiable residues in lower case

Substrates (68):
- Aatk (apoptosis-associated tyrosine kinase): S34 ADFSEQGsPAAAAQT (in vivo and in vitro, human kinase); S34 ADFSEQGsPAAAAQT (in vivo)
- Apex1 (apurinic/apyrimidinic endonuclease 1): T232 NKkNAGFtPQERQGF in Exo_endo_phos (in vitro, human kinase); T232 NKkNAGFtPQERQGF in Exo_endo_phos (in vivo)
- Axin1 (axin 1): T480 HVQRVMRtPGCQsPG in Axin_b-cat_bind (in vivo)
- Bag3 (BCL2-associated athanogene 3): S297 GtPVHCPsPIRVHTV (in vivo, human kinase)
- Bcl2 (B cell leukemia/lymphoma 2): S70 RDMAARtsPLRPLVA (in vivo and in vitro)
- Brsk2 (BR serine/threonine kinase 2): S424 AssGLstsPLssPRV (in vivo, human kinase); S513 MSNLtPEssPELAKK (in vivo, human kinase); T502 RRKLQVPtPEEMSNL (in vivo, human kinase); S468 PNPtPPssPSVGGVP (in vivo, human kinase); S428 LstsPLssPRVtPHP (in vivo, human kinase); T432 PLssPRVtPHPsPRG (in vivo, human kinase); S514 SNLtPEssPELAKKs (in vivo, human kinase); T460 PKEsPAGtPNPtPPs (in vivo, human kinase); T448 PLPtPKGtPVHtPKE (in vivo, human kinase); T444 PRGsPLPtPKGtPVH (in vivo, human kinase); T452 PKGtPVHtPKEsPAG (in vivo, human kinase); T510 PEEMSNLtPEssPEL (in vivo, human kinase); T464 PAGtPNPtPPssPSV (in vivo, human kinase); S490 IKNSFLGsPRFHRRK (in vivo, human kinase); S456 PVHtPKEsPAGtPNP (in vivo, human kinase); S440 PHPsPRGsPLPtPKG (in vivo, human kinase); S436 PRVtPHPsPRGsPLP (in vivo, human kinase); S467 tPNPtPPssPSVGGV (in vivo, human kinase)
- Cacna1c (calcium channel, voltage-dependent, L type, alpha 1C subunit): S783 KKLARTAsPEKKQEV (in vivo and in vitro)
- Camkv (CaM kinase-like vesicle-associated): T345 QSASDAAtPGAAGGA (in vitro, human kinase); T345 QSASDAAtPGAAGGA (in vivo)
- Cask (calcium/calmodulin dependent serine protein kinase): S51 DVAKFTssPGLsTED in Pkinase (in vitro, human kinase); S395 DKINTkSsPQIRNPP in L27 (in vitro, human kinase); S51 DVAKFTssPGLsTED in Pkinase (in vivo); S395 DKINTkSsPQIRNPP in L27 (in vivo)
- Cdk16 (cyclin dependent kinase 16): S95 tssDEVQsPVRVRMR (in vivo, human kinase); S95 tssDEVQsPVRVRMR (in vitro); S95 tssDEVQsPVRVRMR (in vitro, rat kinase)
- Cdkn1b (cyclin dependent kinase inhibitor 1B): S10 NVRVsNGsPsLERMD (in vivo); T187 NAGtVEQtPKKPGLR (in vivo and in vitro)
- Cend1 (cell cycle exit and neuronal differentiation 1): S10 SRGKsAssPKPDtKV in CEND1 (in vivo and in vitro, human kinase)
- Clic4 (chloride intracellular channel 4): S108 PPkYLKLsPkHPESN (in vivo and in vitro, human kinase)
- Coro1a (coronin, actin binding protein 1A): T418 DsARRRAtPEPsGtP in Trimer_CC (in vivo and in vitro)
- Crmp1 (collapsin response mediator protein 1): T509 PVyEVPAtPkHAAPA (in vivo, human kinase)
- Ctnnd2 (catenin delta 2): S357 IGTyATLsPtKRLVH (in vivo, human kinase); S300 rGssPKQsPsRLAKS (in vivo, human kinase); S357 IGTyATLsPtKRLVH (in vitro); S300 rGssPKQsPsRLAKS (in vitro)
- Dab1 (disabled 1): S491 tPAPRQSsPSKSSAS (in vivo and in vitro, human kinase); S400 TNDSARSsPQSDKPR (in vivo and in vitro, human kinase); S481 STtPSTNsPPtPAPR (in vivo and in vitro); S246 PVSSLVQsPAAERAE (in vivo and in vitro); T470 DISQLNLtPVTSTtP (in vivo and in vitro); T385 AMFQGPLtPLATVPG (in vivo and in vitro); S515 IFEEGFEsPSKSEEQ (in vivo and in vitro); T484 PSTNsPPtPAPRQSs (in vivo and in vitro); S491 tPAPRQSsPSKSSAS (in vivo and in vitro); T476 LtPVTSTtPSTNsPP (in vivo and in vitro); S550 EPSGDNIsPQDGS__ (in vivo and in vitro); S400 TNDSARSsPQSDKPR (in vivo and in vitro); S524 TPAPRQSsPSKSSAS (in vivo)
- Dcx (doublecortin): S287 AAAGPKAsPtPQKTS (in vitro); S339 sPIStPtsPGsLRKH (in vitro); S297 PQKTSAKsPGPMRRs (in vivo and in vitro); T289 AGPKAsPtPQKTSAK (in vitro); S332 StPKsKQsPIStPts (in vitro); T326 TSSsQLStPKsKQsP (in vitro); S28 SRMNGLPsPTHSAHC (in vitro)
- Dixdc1 (DIX domain containing 1): S250 CSSLTSPsPIHSAKs (in vitro, human kinase)
- Esyt1 (extended synaptotagmin-like protein 1): S314 QDVAQLRsPLPRGII (in vitro, human kinase); S314 QDVAQLRsPLPRGII (in vivo)
- Ezr (ezrin): T235 YEKDDKLtPkIGFPW in FERM_C (in vivo and in vitro)
- Foxo1 (forkhead box O1): S246 EGGkSGksPRRRAAs (in vitro, human kinase)
- Gja1 (gap junction protein, alpha 1): S282 tAPLsPMsPPGykLV (in vitro, human kinase); S279 SsPtAPLsPMsPPGy (in vitro, human kinase); S282 tAPLsPMsPPGykLV (in vivo); S279 SsPtAPLsPMsPPGy (in vivo)
- Grin2b (glutamate receptor, ionotropic, NMDA2B (epsilon 2)): S1116 yRRRPPRsPDHKRYF in NMDAR2_C (in vivo and in vitro)
- Htt (huntingtin): S1179 EQASTPMsPKKVGEA (in vivo); S1159 LTNPPSLsPIRRKGK (in vivo)
- Itpr1 (inositol 1,4,5-trisphosphate receptor 1): S421 VMLKIGTsPLKEDkE in MIR (in vivo)
- Kalrn (kalirin, RhoGEF kinase): T1572 EPIQLPKtPAKLRNN (in vivo and in vitro, human kinase)
- Kif2a (kinesin family member 2A): T474 LGRNKPHtPFRAsKL in Kinesin (in vitro, human kinase); S503 TCMIATIsPGMASCE in Kinesin (in vitro, human kinase)
- LOC100044138: S17 RLVEQLLsPRTQAQR (in vivo)
- Map2k1 (mitogen-activated protein kinase kinase 1): T286 VEGDAAEtPPRPRtP in Pkinase (in vivo and in vitro)
- Map2k2 (mitogen-activated protein kinase kinase 2): T395 LRLKQPstPtRTAV_ (in vitro, human kinase); T397 LKQPstPtRTAV___ (in vitro, human kinase)
- Map3k1 (mitogen-activated protein kinase kinase kinase 1): T280 PFQSGRItPPRRAPs (in vivo)
- Mapk8ip1 (mitogen-activated protein kinase 8 interacting protein 1): T201 PLKTGEQtPPHEHIC (in vivo, human kinase); T201 PLKTGEQtPPHEHIC (in vitro)
- Mapt (microtubule-associated protein tau): T473 kttPsPKtPPGsGEP (in vivo, human kinase); S688 GAEIVyKsPVVsGDt (in vivo); T497 ssPGsPGtPGsRsRt (in vivo); S494 sGyssPGsPGtPGsR (in vivo); S491 GERsGyssPGsPGtP (in vivo)
- Ndel1 (nudE neurodevelopment protein 1 like 1): S231 GTENSFPsPKAIPNG in NUDE_C (in vitro, human kinase); S198 TRKsAPssPtLDCEK in NUDE_C (in vitro, human kinase); T219 ASLsLPAtPVGKGTE in NUDE_C (in vitro, human kinase)
- Nes (nestin): T1554 GETLPDStPLGLYLK (in vivo)
- Ntrk2 (neurotrophic tyrosine kinase, receptor, type 2): S478 SNDDDsAsPLHHISN (in vivo and in vitro)
- Pak1 (p21 (RAC1) activated kinase 1): T212 VIEPLPVtPtRDVAt (in vivo and in vitro)
- Pde4b (phosphodiesterase 4B, cAMP specific): S130 SDsDyDLsPKAMSRN (in vitro, human kinase)
- Pik3c3 (phosphatidylinositol 3-kinase catalytic subunit type 3): T159 DGSEPTRtPGRTssT in PI3K_C2 (in vivo)
- Pparg (peroxisome proliferator activated receptor gamma): S273 TGkTTDKsPFVIYDM (in vivo and in vitro, human kinase); S112 AIkVEPAsPPYYSEK (in vitro, human kinase); T296 KIKFkHItPLQEQSK (in vitro, human kinase)
- Ppfia1 (protein tyrosine phosphatase, receptor type, f polypeptide (PTPRF), interacting protein (liprin), alpha 1): T700 PPGsGRStPRRVPHs (in vivo, human kinase)
- Ppp1r1a (protein phosphatase 1, regulatory inhibitor subunit 1A): S67 LKSTLsMsPRQRKKM in DARPP-32 (in vivo, human kinase); S6 __MEPDNsPRKIQFT in DARPP-32 (in vivo, human kinase); S67 LKSTLsMsPRQRKKM in DARPP-32 (in vivo and in vitro)
- Ppp1r1b (protein phosphatase 1, regulatory inhibitor subunit 1B): T75 RPNPCAYtPPSLKAV in DARPP-32 (in vivo, human kinase); T75 RPNPCAYtPPSLKAV in DARPP-32 (in vivo)
- Ppp1r9b (protein phosphatase 1, regulatory subunit 9B): S17 GGPLRsAsPHRSAYE (in vivo and in vitro)
- Prdx2 (peroxiredoxin 2): T89 THLAWINtPRkEGGL in AhpC-TSA (in vivo and in vitro)
- Ptk2 (PTK2 protein tyrosine kinase 2): S732 SSEGFYPsPQHMVQT (in vivo and in vitro)
- Rab3il1 (RAB3A interacting protein (rabin3)-like 1): S169 VItstPAsPNRELHP in Sec2p (in vivo); S180 ELHPQLLsPtKAGPR (in vivo)
- Rasgrf1 (RAS protein-specific guanine nucleotide-releasing factor 1): S737 PLAIGtSsPsRRRKL in RasGEF_N (in vivo)
- Rasgrf2 (RAS protein-specific guanine nucleotide-releasing factor 2): S737 LAVSRTSsPVRARKL in RasGEF_N (in vivo and in vitro, human kinase)
- Rhoq (ras homolog family member Q): T189 ILTPKKHtVKKRIGS (in vivo)
- Sh3glb1 (SH3-domain GRB2-like B1 (endophilin)): T145 TSALNFLtPLRNFIE in BAR (in vivo and in vitro, human kinase)
- Sipa1l1 (signal-induced proliferation-associated 1 like 1): S1328 sLGAstssPRSGPGK (in vivo, human kinase)
- Sirt2 (sirtuin 2): S368 PNPsttIsPGksPPP (in vivo and in vitro, human kinase); S372 ttIsPGksPPPAKEA (in vivo and in vitro, human kinase)
- Sntb2 (syntrophin, basic 2): S75 NRGLGPPsPPAPPRG (in vivo, human kinase); S75 NRGLGPPsPPAPPRG (in vitro)
- Sox6 (SRY (sex determining region Y)-box 6): T119 MNSVTFGtPERRKGs (in vivo and in vitro, rat kinase)
- Stat3 (signal transducer and activator of transcription 3): S727 NtIDLPMsPRTLDSL (in vivo and in vitro)
- Stk24 (serine/threonine kinase 24): S79 TVLSQCDsPyVTKYY in Pkinase (in vitro, human kinase); S79 TVLSQCDsPyVTKYY in Pkinase (in vivo)
- Stmn1 (stathmin 1): S38 sVPdFPLsPPKKKDL in Stathmin (in vivo)
- Stub1 (STIP1 homology and U-Box containing protein 1): S20 LGtGGGGsPDksPsA (in vivo and in vitro)
- Suds3 (suppressor of defective silencing 3 homolog (S. cerevisiae)): S228 RTLNKLKsPKRPAsP in Sds3 (in vivo and in vitro, human kinase)
- Syn3 (synapsin III): S404 VPGATVPsPLRPWGP (in vitro, human kinase); S404 VPGATVPsPLRPWGP (in vivo, rat kinase)
- Syngap1 (synaptic Ras GTPase activating protein 1 homolog (rat)): S857 GPGGRLNsSSVsNLA in DUF3498 (in vitro); S817 rPPLARSsPAyCtss in DUF3498 (in vitro); S788 MDMARLPsPtKEkPP in DUF3498 (in vitro); S743 RQSERTRsQPMVLRG in DUF3498 (in vitro); T790 MARLPsPtKEkPPPP in DUF3498 (in vitro)
- Th (tyrosine hydroxylase): S31 KQAEAVtsPRFIGRR in TOH_N (in vitro, human kinase); S31 KQAEAVtsPRFIGRR in TOH_N (in vivo)
- Trpv1 (transient receptor potential cation channel, subfamily V, member 1): T407 IAYSSSEtPNRHDML (in vivo, human kinase)
- Vim (vimentin): S56 sRsLysssPGGAyVt in Filament_head (in vivo and in vitro)
- Wasf2 (WASP family, member 2): S137 PPPLNNLsPYRDDGK (in vivo, human kinase)
- Xbp1 (X-box binding protein 1): S61 RQRLTHLsPEEKALR in bZIP_1 (in vivo and in vitro, human kinase)
